# copper resistance protein B
KEGG ortholog K07233
Symbol: pcoB, copB

## Functional classification
- KEGG Orthology (KO) > Not Included in Pathway or Brite > Unclassified: signaling and cellular processes > Others

## Genes in model organisms
- Pseudomonas aeruginosa PAO1: pcoB

## Cross-references
- COG: COG3667
